Pathway: UMP biosynthesis via de novo pathway
Organism: Thioalkalivibrio sulfidiphilus (strain HL-EbGR7)

Class: Pyrimidine metabolism

Sub-pathway: (S)-dihydroorotate from bicarbonate
Step 1 of 3: Carbamoyl phosphate synthase small chain, gene carA (Tgr7_0975), UniProt B8GNX4, EC 6.3.5.5
  hydrogencarbonate + L-glutamine + 2 ATP + H2O = carbamoyl phosphate + L-glutamate + 2 ADP + phosphate + 2 H(+) [RHEA:18633]
  L-glutamine + H2O = L-glutamate + NH4(+) [RHEA:15889]
  Evidence for the pathway: by sequence model

Sub-pathway: UMP from orotate
Step 1 of 2: Orotate phosphoribosyltransferase, gene pyrE (Tgr7_0108), UniProt B8GTF1, EC 2.4.2.10
  orotidine 5'-phosphate + diphosphate = orotate + 5-phospho-alpha-D-ribose 1-diphosphate [RHEA:10380]
  Cofactors: Mg(2+)
  Function: Catalyzes the transfer of a ribosyl phosphate group from 5-phosphoribose 1-diphosphate to orotate, leading to the formation of orotidine monophosphate (OMP).
  Evidence for the pathway: by sequence model
